A compound

[Properties]
* Formula: C12H15N3O3S
* Exact mass: 281.0834
* Mol weight: 281.3308

[Reactions]
* Albendazole + [Reduced NADPH---hemoprotein reductase] + Oxygen <=> this compound + [Oxidized NADPH---hemoprotein reductase] + H2O (R12070, EC 1.14.14.74)

This compound is Hydroxyalbendazole.
KEGG compound C21883
Also called: Methyl [5-(3-hydroxypropylsulfanyl)-1H-benzimidazol-2-yl]carbamate
